Anticoagulant properties of endothelial cells
Sepsis-Associated Disseminated Intravascular Coagulation and Thromboembolic Disease. Nicola Semeraro, et al. Mediterr J Hematol Infect Dis. 2010;2(3):e2010024. PMC3033145, Figure 2

Anticoagulant properties of endothelial cells. Heparan-sulphate (HS) is expressed on the endothelial surface and accelerates the interaction between antithrombin (AT) and its target enzymes, among which factor Xa and thrombin (IIa). Thrombomodulin (TM) and endothelial protein C receptor (EPCR) are also membrane proteins and are involved in protein C (PC) activation. Tissue factor pathway inhibitor (TFPI) and protein S (PS) are released into blood. TFPI, after combining with factor Xa, binds to and neutralizes the TF/VIIa complex on cell surfaces. Protein S is the cofactor of activated protein C (APC) which degrades factors Va and VIIIa. Micro-organisms and inflammatory mediators down-regulate the anticoagulant properties of the endothelium in different ways (see text).

Possible Homo sapiens genes, matched automatically to the figure's text: APC, TF, TFPI, PC
